# ADAM12
Organism: Homo sapiens
Protein name: Disintegrin and metalloproteinase domain-containing protein 12

Receptors in cell-cell communication lists:
- ITGA9 (Integrin alpha-9): listed by CellTalkDB, ConnectomeDB2025, EMBRACE (via LIANA), LIANA consensus, LRdb, NicheNet v1, NicheNet v2, OmniPath ligrecextra, Ramilowski 2015, connectomeDB2020, iTALK; plasma membrane ligand; literature supported; stimulation; PMID 10944520
- ITGB1 (Integrin beta-1): listed by CellTalkDB, ConnectomeDB2025, EMBRACE (via LIANA), LIANA consensus, LRdb, NicheNet v1, NicheNet v2, OmniPath ligrecextra, Ramilowski 2015, connectomeDB2020, iTALK; plasma membrane ligand; literature supported; stimulation; PMID 10944520, 15242759
- SDC4 (Syndecan-4): listed by CellTalkDB, ConnectomeDB2025, EMBRACE (via LIANA), LIANA consensus, LRdb, NicheNet v1, NicheNet v2, OmniPath ligrecextra, Ramilowski 2015, connectomeDB2020, iTALK; plasma membrane ligand; inferred from the human pair; literature supported; stimulation; PMID 12509413